L-threonine biosynthesis in Lactococcus lactis subsp. cremoris (strain MG1363)

Class: Amino-acid biosynthesis

Sub-pathway: L-threonine from L-aspartate
Step 4 of 5: Homoserine kinase, gene thrB (llmg_1331), UniProt A2RKV6, EC 2.7.1.39
  L-homoserine + ATP = O-phospho-L-homoserine + ADP + H(+) [RHEA:13985]
  Location: Cytoplasm
  Function: Catalyzes the ATP-dependent phosphorylation of L-homoserine to L-homoserine phosphate.
  Evidence for the pathway: by sequence model
